Pathogenetic mechanisms of CCAAT enhancer binding protein alpha (C/EBPA) dysfunction
Dysregulation of the C/EBPα Differentiation Pathway in Human Cancer. Steffen Koschmieder, et al. J Clin Oncol. 2009 Feb 1;27(4):619-628. PMC2645860, Fig 2

Pathogenetic mechanisms of CCAAT enhancer binding protein alpha (C/EBPα) dysfunction. C/EBPα function is disturbed at various levels in acute leukemias. Promoter methylation leads to silencing of promoter activity and decreased expression of C/EBPα. The fusion protein AML1-ETO suppresses C/EBPα transcription via disturbed autoregulation. Chromosomal translocations involving the immunoglobin H locus and the CEBPA gene (t14;19) occur in B-cell precursor acute lymphoblastic leukemia and have been described to induce aberrant C/EBPα expression in lymphoid cells. Other translocations which are associated with AML (AML1/MDS/Evi1 and CBFB/SMMHC) or chronic myelogenous leukemia (CML; BCR-ABL) have been demonstrated to increase the expression of specific RNA binding proteins which can block proper C/EBPα translation from an intact mRNA. In addition, posttranslational modifications such as Serine-21 phosphorylation by oncogenic Flt3-ITD as well as impairment of C/EBPα DNA binding by PLZF-RAR results in dysfunction of C/EBPα and a block of granulocytic differentiation. Finally, C/EBPα protein degradation is induced by Trib2 whose expression is increased by Notch1 mutations in AML. CBFB, core-binding factor β; BP, RNA-binding protein; UPD, uniparental disomy.

Automatic matches of the figure's words to Homo sapiens gene names (unchecked): NOTCH1, CBFB, TRIB2, BCR, EBP
